ZIKV Env-induced cell cycle arrest and apoptosis in PC12 cells
Zika Virus Envelope Protein induces G2/M Cell Cycle Arrest and Apoptosis via an Intrinsic Cell Death Signaling Pathway in Neuroendocrine PC12 Cells. Jun Liu, et al. Int J Biol Sci. 2018;14(9):1099-1108. PMC6036729, Figure 6

Schematic diagram of ZIKV Env-induced cell cycle arrest and apoptosis in PC12 cells. prM-Env, M-Env and Env induced apoptosis in lentivirus-transduced PC12 cells via an intrinsic cell death signaling pathway. p53 may involve ZIKV Env-induced G2/ M cell cycle arrest and apoptosis.

Automatic matches of the figure's words to Homo sapiens gene names (unchecked): CASP12, CASP2, BAX, CASP3, CASP14, CASP1, TP53, CASP4, MLIP, CASP9, CASP10, CASP8, CASP7, CASP5, CASP6
